Organism: Homo sapiens
Source: CellChatDB complex, pathway

Members (7):
DSC1, DSC2, DSC3, DSG1, DSG2, DSG3, DSG4

Category: DESMOSOME